Relations of Homo sapiens CYP19A1 in PhosphoSitePlus, through Pathway Commons

CYP19A1 has its phosphorylation controlled by SRC [PMID 19556341, 31652308].